Automatic matches of the figure's words to Homo sapiens gene names (unchecked): MYC, PVT1, NOP2

Caption: The PVT1 functions. (a) Model of PVT1 ceRNA mechanism operating in normal breast but not in breast cancer tissues possibly due to a prevalence in cancer of expression of PVT1 isoforms lacking recognition elements for the miRNA to be sponged, as it has been hypothesized for the case of mir-200 family based on sequence analysis of alternative PVT1 isoforms []. (b) Model of PVT1 positive regulation of the MYC protein stability by rescuing MYC from phosphorylation []. This figure is inspired by []. (c) The proposed model of TGFβ1/PVT1/NOP2 regulatory network []: TGFβ1 promotes the interaction between PVT1 and NOP2 that in turn activates proliferation, cell cycle, and TGFβ signalling pathways. The sketches of yellow switches in the figure symbolize the pathway activation.
Paper: PVT1: A Rising Star among Oncogenic Long Noncoding RNAs. Teresa Colombo, et al. Biomed Res Int. 2015;2015:304208. PMC4391155, Figure 5
Pathway figure: The PVT1 functions
